Caption: Proposed TC degradation pathway in the γ-In2Se3/MoS2/graphene composite system
Paper: High-efficiency decontamination of pharmaceutical wastewater from γ-In2Se3/MoS2/graphene composite driven by broad-spectrum absorption spanning ultraviolet to near-infrared irradiation. Xinyang Li, et al. RSC Adv. 2025 Aug 28;15(37). PMC12394968, F8
Pathway figure: Proposed TC degradation pathway in the Gamma-In2Se3/MoS2/graphene composite system
